MNXR171232: reaction in the MetaNetX namespace

Reaction: salicylaldehyde + O2 + H2O = H(+) + salicylate + H2O2
Mass and charge balanced.
Compounds:
- salicylaldehyde (MNXM1593; chebi:16008), C7H6O2, charge 0, SMILES O=CC1=CC=CC=C1O
- O2 (MNXM735438; chebi:15379), O2, charge 0, SMILES O=O
- H2O (WATER; mnx:WATER), H2O, charge 0, SMILES [H]O[H]
- H(+) (MNXM1; mnx:PROTON), H, charge 1, SMILES [H+]
- salicylate (MNXM730078; chebi:30762), C7H5O3, charge -1, SMILES O=C([O-])C1=C(O)C=CC=C1
- H2O2 (MNXM732620; chebi:16240), H2O2, charge 0, SMILES [H]OO[H]

The same reaction in each source database:
- Rhea 59008: salicylaldehyde + O2 + H2O = salicylate + H2O2 + H(+)
